Pathway figure: Proposed biosynthetic pathway of sirodesmin PL
Paper: Epidithiodioxopiperazines Occurrence Synthesis and Biogenesis. Timothy R. Welch, et al. Nat Prod Rep. ;31(10):1376-1404. PMC4162872, SF3
